Organism: Mus musculus

Receptors in cell-cell communication lists:
- Fn1 (Fibronectin): listed by Ding 2016
- Hsp90b1 (Endoplasmin): listed by Ding 2016; most lists have ligand and receptor the other way round
- Hspa4 (Heat shock 70 kDa protein 4): listed by Ding 2016
- Hspb8 (Heat shock protein beta-8): listed by Ding 2016
- Hspd1 (60 kDa heat shock protein, mitochondrial): listed by Ding 2016

Ligand: Tlr4
Protein name: Toll-like receptor 4